iRC1080: One carbon pool by folate
Organism: Chlamydomonas reinhardtii
16 reactions and 13 genes.

1. Folate reductase, EC 1.5.1.3
   Folate + H+ + NADPH -> 7,8-Dihydrofolate + NADP+  (cytosol)
   Genes: CRv4_Au5_s17_g7362_t1

2. Thymidylate synthase, EC 2.1.1.45
   DUMP + 5,10-Methylenetetrahydrofolate <-> 7,8-Dihydrofolate + DTMP  (cytosol)
   Genes: CRv4_Au5_s17_g7362_t1

3. Dihydrofolate reductase (NAD+), EC 1.5.1.3
   7,8-Dihydrofolate + H+ + NADH -> NAD+ + 5,6,7,8-Tetrahydrofolate  (cytosol)
   Genes: CRv4_Au5_s17_g7362_t1

4. Dihydrofolate reductase, EC 1.5.1.3
   7,8-Dihydrofolate + H+ + NADPH -> NADP+ + 5,6,7,8-Tetrahydrofolate  (cytosol)
   Genes: CRv4_Au5_s17_g7362_t1

5. 5-Formiminotetrahydrofolate ammonia-lyase (cyclizing), EC 4.3.1.4
   5,10-Methenyltetrahydrofolate + Ammonium -> 5-Formiminotetrahydrofolate + 3 H+  (cytosol)
   Genes: CRv4_Au5_s6_g12736_t1

6. 5-Formyltetrahydrofolate cyclo-ligase (ADP-forming), EC 6.3.3.2
   5-Formyltetrahydrofolate + ATP + H+ -> ADP + 5,10-Methenyltetrahydrofolate + Phosphate  (mitochondria)
   Genes: CRv4_Au5_s2_g9220_t1

7. 10-formyltetrahydrofolate:NADP+ oxidoreductase, EC 1.5.1.6
   10-Formyltetrahydrofolate + H2O + NADP+ -> CO2 + H+ + NADPH + 5,6,7,8-Tetrahydrofolate  (cytosol)
   Genes: CRv4_Au5_s12_g3076_t1

8. 5,10-Methenyltetrahydrofolate aminomethyltransferase, EC 2.1.2.10
   5-Formyltetrahydrofolate + 2 H+ -> H2O + 5,10-Methenyltetrahydrofolate  (mitochondria)
   Genes: (CRv4_Au5_s10_g816_t1 and CRv4_Au5_s12_g4121_t1) or (CRv4_Au5_s10_g816_t1 and CRv4_Au5_s3_g11019_t1)

9. 10-Formyltetrahydrofolate:5'-phosphoribosylglycinamide formyltransferase, chloroplast, EC 2.1.2.2
   10-Formyltetrahydrofolate + N1-(5-Phospho-D-ribosyl)glycinamide <-> N2-Formyl-N1-(5-phospho-D-ribosyl)glycinamide + H+ + 5,6,7,8-Tetrahydrofolate  (chloroplast)
   Genes: CRv4_Au5_s12_g4077_t1 or CRv4_Au5_s31_g11379_t1

10. N2-Formyl-N1-(5-phospho-D-ribosyl)glycinamide formyltransferase, chloroplast, EC 2.1.2.2
   N2-Formyl-N1-(5-phospho-D-ribosyl)glycinamide + 3 H+ + 5,6,7,8-Tetrahydrofolate -> N1-(5-Phospho-D-ribosyl)glycinamide + H2O + 5,10-Methenyltetrahydrofolate  (chloroplast)
   Genes: CRv4_Au5_s12_g4077_t1 or CRv4_Au5_s31_g11379_t1

11. 10-Formyltetrahydrofolate:5'-phosphoribosylglycinamide formyltransferase, mitochondria, EC 2.1.2.2
   10-Formyltetrahydrofolate + N1-(5-Phospho-D-ribosyl)glycinamide <-> N2-Formyl-N1-(5-phospho-D-ribosyl)glycinamide + H+ + 5,6,7,8-Tetrahydrofolate  (mitochondria)
   Genes: CRv4_Au5_s12_g4077_t1 or CRv4_Au5_s7_g13810_t1

12. N2-Formyl-N1-(5-phospho-D-ribosyl)glycinamide formyltransferase, mitochondria, EC 2.1.2.2
   N2-Formyl-N1-(5-phospho-D-ribosyl)glycinamide + 3 H+ + 5,6,7,8-Tetrahydrofolate -> N1-(5-Phospho-D-ribosyl)glycinamide + H2O + 5,10-Methenyltetrahydrofolate  (mitochondria)
   Genes: CRv4_Au5_s12_g4077_t1 or CRv4_Au5_s7_g13810_t1

13. 5-Methyltetrahydrofolate:L-homocysteine S-methyltransferase, EC 2.1.1.13
   5-Methyltetrahydrofolate + L-Homocysteine <-> L-Methionine + 5,6,7,8-Tetrahydrofolate  (mitochondria)
   Genes: CRv4_Au5_s6_g12413_t1 or CRv4_Au5_s6_g12413_t2

14. 5,10-Methenyltetrahydrofolate aminomethyltransferase (ammonia-forming), EC 2.1.2.10
   S Aminomethyldihydrolipoylprotein CH6NS2X + H+ + 5,6,7,8-Tetrahydrofolate <-> Dihydrolipolprotein H2S2X + 5,10-Methylenetetrahydrofolate + Ammonium  (mitochondria)
   Genes: (CRv4_Au5_s10_g816_t1 and CRv4_Au5_s12_g4121_t1) or (CRv4_Au5_s10_g816_t1 and CRv4_Au5_s3_g11019_t1)

15. 5-methyltetrahydrofolate:NAD+ oxidoreductase, EC 1.5.1.20
   H+ + 5,10-Methylenetetrahydrofolate + NADH -> 5-Methyltetrahydrofolate + NAD+  (mitochondria)
   Genes: CRv4_Au5_s10_g320_t1

16. 5-methyltetrahydrofolate:NADP+ oxidoreductase, EC 1.5.1.20
   H+ + 5,10-Methylenetetrahydrofolate + NADPH -> 5-Methyltetrahydrofolate + NADP+  (mitochondria)
   Genes: CRv4_Au5_s10_g320_t1

Genes: CRv4_Au5_s17_g7362_t1, CRv4_Au5_s12_g4077_t1, CRv4_Au5_s31_g11379_t1, CRv4_Au5_s7_g13810_t1, CRv4_Au5_s6_g12736_t1, CRv4_Au5_s2_g9220_t1, CRv4_Au5_s12_g3076_t1, CRv4_Au5_s6_g12413_t1, CRv4_Au5_s6_g12413_t2, CRv4_Au5_s10_g816_t1, CRv4_Au5_s12_g4121_t1, CRv4_Au5_s3_g11019_t1, CRv4_Au5_s10_g320_t1